# SP3 (Sp3 transcription factor)

Organism: Homo sapiens
Source: OmniPath curated transcription factor targets

Targets, with the resources that list them (136):
- ABCA1 (ATP binding cassette subfamily A member 1): CollecTRI, DoRothEA, ExTRI, GEREDB, NTNU.Curated, RegNetwork, TFactS, TRED, TRRD, TRRUST; PMID 10884428, 15922656
- ACE (angiotensin I converting enzyme): CollecTRI, DoRothEA, ExTRI, TRRUST; PMID 14679188
- ADGRE5 (adhesion G protein-coupled receptor E5): CollecTRI, DoRothEA, DoRothEA-A, ExTRI, GEREDB, HTRI, HTRIdb, TRRUST; PMID 18329191
- AGTR1 (angiotensin II receptor type 1): CollecTRI, DoRothEA, DoRothEA-A, ExTRI, HTRI, HTRIdb, PAZAR, RegNetwork, TRED, TRRUST; PMID 11779634, 15507319
- ALOX12 (arachidonate 12-lipoxygenase, 12S type): CollecTRI, DoRothEA, TRRUST; PMID 9164849
- ALPL (alkaline phosphatase, biomineralization associated): CollecTRI, DoRothEA, DoRothEA-A, ExTRI, HOCOMOCO, HTRI, HTRIdb, TRRUST; PMID 11073119
- ASNS (asparagine synthetase (glutamine-hydrolyzing)): CollecTRI, ExTRI, GEREDB, SIGNOR; PMID 11867623
- ASPH (aspartate beta-hydroxylase): ARACNe-GTEx, CollecTRI, DoRothEA, HTRI, HTRIdb; PMID 17681019
- ATP1A3 (ATPase Na+/K+ transporting subunit alpha 3): CollecTRI, ExTRI, PAZAR, TFactS; PMID 24219545, 15462673
- ATP2A2 (ATPase sarcoplasmic/endoplasmic reticulum Ca2+ transporting 2): CollecTRI, DoRothEA, ExTRI, TRRUST; PMID 14613864, 17597815
- BIRC5 (baculoviral IAP repeat containing 5): CollecTRI, DoRothEA, ExTRI, NTNU.Curated, TRRUST; PMID 17350596, 22334592
- BPI (bactericidal permeability increasing protein): CollecTRI, DoRothEA, RegNetwork, TRED, TRRUST; PMID 14623259
- BSG (basigin (Ok blood group)): CollecTRI, DoRothEA, ExTRI, GEREDB, TRRUST; PMID 11814679
- BTK (Bruton tyrosine kinase): CollecTRI, DoRothEA, ExTRI, RegNetwork, TRED, TRRUST; PMID 10362515, 11779634
- CA9 (carbonic anhydrase 9): CollecTRI, DoRothEA, DoRothEA-A, ExTRI, HTRI, HTRIdb, RegNetwork, TRED, TRRUST; PMID 11672442, 12615703
- CBS (cystathionine beta-synthase): CollecTRI, DoRothEA, ExTRI, SIGNOR, TRRUST; PMID 11415440, 12427542
- CCNA1 (cyclin A1): CollecTRI, DoRothEA, HTRI, HTRIdb; PMID 10196209
- CCND1 (cyclin D1): CollecTRI, DoRothEA, ExTRI, NTNU.Curated, RegNetwork, TRED, TRRUST; PMID 20435036, 22334592
- CD14 (CD14 molecule): CollecTRI, DoRothEA, RegNetwork, TRED, TRRUST; PMID 11698458
- CD2AP (CD2 associated protein): ARACNe-GTEx, CollecTRI, DoRothEA, ExTRI, TRRUST; PMID 21604172
- CD83 (CD83 molecule): CollecTRI, DoRothEA, RegNetwork, TRED, TRRUST; PMID 12182451
- CDH2 (cadherin 2): CollecTRI, DoRothEA, ExTRI, GEREDB, TRRUST; PMID 15541732
- CDKN1A (cyclin dependent kinase inhibitor 1A): CollecTRI, DoRothEA, DoRothEA-A, ExTRI, HTRI, HTRIdb, NTNU.Curated, RegNetwork, TRED, TRRUST; PMID 10321829, 10485470, 10625687, 10649433, 11064455, 12151347, 12379120, 12434298 and 16 more
- CDKN2A (cyclin dependent kinase inhibitor 2A): CollecTRI, DoRothEA, DoRothEA-A, ExTRI, HTRI, HTRIdb, TRRUST; PMID 10649433, 17370299
- CDKN2B (cyclin dependent kinase inhibitor 2B): CollecTRI, DoRothEA, DoRothEA-A, ExTRI, HTRI, HTRIdb, RegNetwork, TRED, TRRUST; PMID 10649433, 7592908
- CENPH (centromere protein H): CollecTRI, DoRothEA, ExTRI, TRRUST; PMID 22682030
- CENPW (centromere protein W): CollecTRI, DoRothEA, ExTRI, GEREDB, HTRI, HTRIdb, NTNU.Curated; PMID 20180024
- CETP (cholesteryl ester transfer protein): CollecTRI, DoRothEA, ExTRI, TRRUST; PMID 10669650, 12730302
- CFTR (CF transmembrane conductance regulator): CollecTRI, DoRothEA, GEREDB, TRRUST; PMID 14766015, 16877677
- CHRNB4 (cholinergic receptor nicotinic beta 4 subunit): CollecTRI, DoRothEA, ExTRI, RegNetwork, TRED, TRRUST; PMID 10771000, 9325332
- CNMD (chondromodulin): CollecTRI, DoRothEA, ExTRI, RegNetwork, TRED, TRRUST; PMID 15107420, 17980151, 20663886
- COL11A2 (collagen type XI alpha 2 chain): CollecTRI, DoRothEA, ExTRI, GEREDB, TRRUST; PMID 16734381
- COL1A1 (collagen type I alpha 1 chain): CollecTRI, DoRothEA, DoRothEA-A, ExTRI, HTRI, HTRIdb, RegNetwork, TRED, TRRUST; PMID 10082137, 17698844, 9666093
- COL2A1 (collagen type II alpha 1 chain): CollecTRI, DoRothEA, ExTRI, NTNU.Curated, RegNetwork, TRED, TRRUST; PMID 11447232, 12888570, 18065760
- CTSB (cathepsin B): CollecTRI, DoRothEA, ExTRI, RegNetwork, TRED, TRRUST; PMID 10701774, 17691867
- CTSL (cathepsin L): CollecTRI, DoRothEA, DoRothEA-A, ExTRI, HTRI, HTRIdb, RegNetwork, TRED, TRRUST; PMID 11742542, 14563703
- CXCL5 (C-X-C motif chemokine ligand 5): CollecTRI, DoRothEA, ExTRI, HTRI, HTRIdb; PMID 11559712
- CYP17A1 (cytochrome P450 family 17 subfamily A member 1): CollecTRI, DoRothEA, DoRothEA-A, NFIRegulomeDB, PAZAR, RegNetwork, TFactS, TRED, TRRD, TRRUST; PMID 11463853
- CYP27A1 (cytochrome P450 family 27 subfamily A member 1): CollecTRI, DoRothEA, ExTRI, RegNetwork, SIGNOR, TRED, TRRUST; PMID 11867220
- CYP2F1 (cytochrome P450 family 2 subfamily F member 1): CollecTRI, DoRothEA, DoRothEA-A, ExTRI, HTRI, HTRIdb, TRRUST; PMID 15860659
- CYP3A5 (cytochrome P450 family 3 subfamily A member 5): CollecTRI, DoRothEA, DoRothEA-A, ExTRI, GEREDB, HTRI, HTRIdb, NTNU.Curated, TRRUST; PMID 11485307
- CYP3A7 (cytochrome P450 family 3 subfamily A member 7): CollecTRI, DoRothEA, DoRothEA-A, ExTRI, GEREDB, HTRI, HTRIdb, NTNU.Curated, RegNetwork, TRED, TRRUST; PMID 11495920
- CYP46A1 (cytochrome P450 family 46 subfamily A member 1): CollecTRI, DoRothEA, HOCOMOCO, TRRUST; PMID 20930312
- CYP7B1 (cytochrome P450 family 7 subfamily B member 1): CollecTRI, DoRothEA, HTRI, HTRIdb; PMID 11470525
- DCK (deoxycytidine kinase): ARACNe-GTEx, CollecTRI, DoRothEA, ExTRI, HTRI, HTRIdb; PMID 14514691
- DLEC1 (DLEC1 cilia and flagella associated protein): CollecTRI, DoRothEA, HTRI, HTRIdb; PMID 19116449
- DMRT1 (doublesex and mab-3 related transcription factor 1): CollecTRI, DoRothEA, ExTRI, TRRUST; PMID 11870074
- DNASE2 (deoxyribonuclease 2, lysosomal): CollecTRI, DoRothEA, ExTRI, GEREDB, RegNetwork, TRED, TRRUST; PMID 12694199
- DNMT3A (DNA methyltransferase 3 alpha): CollecTRI, DoRothEA, ExTRI, TRRUST; PMID 15362956
- DNMT3B (DNA methyltransferase 3 beta): CollecTRI, DoRothEA, ExTRI, TRRUST; PMID 15362956
- EAPP (E2F associated phosphoprotein): CollecTRI, DoRothEA, DoRothEA-A, ExTRI, HTRI, HTRIdb, TRRUST; PMID 18588995
- EPHX1 (epoxide hydrolase 1): CollecTRI, DoRothEA, ExTRI, ORegAnno; PMID 24315822
- ERBB2 (erb-b2 receptor tyrosine kinase 2): CollecTRI, DoRothEA, TRRUST; PMID 22553354
- ETF1 (eukaryotic translation termination factor 1): CollecTRI, DoRothEA, RegNetwork, TRED, TRRUST; PMID 14563555
- F2R (coagulation factor II thrombin receptor): CollecTRI, DoRothEA, ExTRI, GEREDB, NTNU.Curated, RegNetwork, TRED, TRRUST; PMID 9494121
- FBLN1 (fibulin 1): CollecTRI, DoRothEA, ExTRI, NTNU.Curated, TRRUST; PMID 11829738
- FBP1 (fructose-bisphosphatase 1): CollecTRI, DoRothEA, TRRUST; PMID 11023824
- FGFR3 (fibroblast growth factor receptor 3): CollecTRI, DoRothEA, JASPAR, TRRUST; PMID 22334592
- FOXP3 (forkhead box P3): CollecTRI, DoRothEA, ExTRI, GEREDB, NTNU.Curated, TRRUST; PMID 20462637
- GDF5 (growth differentiation factor 5): CollecTRI, DoRothEA, ExTRI, TRRUST; PMID 23825960, 24861163
- GIPR (gastric inhibitory polypeptide receptor): CollecTRI, DoRothEA, ExTRI, NTNU.Curated, TRRUST; PMID 16087722, 16403775
- HBEGF (heparin binding EGF like growth factor): CollecTRI, DoRothEA, TRRUST; PMID 22641673
- HDAC4 (histone deacetylase 4): CollecTRI, DoRothEA, TRRUST; PMID 16280357
- HGF (hepatocyte growth factor): CollecTRI, DoRothEA, ExTRI, SIGNOR, TRRUST; PMID 9223667
- HMGA2 (high mobility group AT-hook 2): CollecTRI, DoRothEA, ExTRI, FANTOM4, NTNU.Curated, RegNetwork, TRED, TRRUST; PMID 10471823, 11802722, 12799440
- HOXB7 (homeobox B7): CollecTRI, DoRothEA, RegNetwork, TRED, TRRUST; PMID 12697323
- HPR (haptoglobin-related protein): CollecTRI, DoRothEA, HTRI, HTRIdb; PMID 12088866
- HSD17B2 (hydroxysteroid 17-beta dehydrogenase 2): CollecTRI, DoRothEA, DoRothEA-A, ExTRI, HTRI, HTRIdb, TRRUST; PMID 16807381, 18270252
- ID4 (inhibitor of DNA binding 4): CollecTRI, DoRothEA, TRRUST; PMID 9516472
- IGFBP1 (insulin like growth factor binding protein 1): CollecTRI, DoRothEA, ExTRI, RegNetwork, TRED, TRRUST; PMID 8776721, 9329821
- IGFBP3 (insulin like growth factor binding protein 3): CollecTRI, DoRothEA, ExTRI, RegNetwork, TRED, TRRUST; PMID 11517158, 12200149, 15247904, 16456404
- IGFBP4 (insulin like growth factor binding protein 4): CollecTRI, DoRothEA, ExTRI, TRRUST; PMID 14767471
- ITGA2 (integrin subunit alpha 2): CollecTRI, DoRothEA, DoRothEA-A, HTRI, HTRIdb, TRRUST; PMID 11238113, 8887648
- ITGA5 (integrin subunit alpha 5): CollecTRI, DoRothEA, HTRI, HTRIdb; PMID 18775869
- ITGAD (integrin subunit alpha D): CollecTRI, DoRothEA, ExTRI, RegNetwork, TFactS, TRED, TRRD, TRRUST; PMID 10722744, 15087465
- ITGAV (integrin subunit alpha V): CollecTRI, DoRothEA, ExTRI, RegNetwork, TRED, TRRUST; PMID 10504395, 12136940
- KDR (kinase insert domain receptor): CollecTRI, DoRothEA, DoRothEA-A, ExTRI, HTRI, HTRIdb, TRRUST; PMID 15111490, 16574784, 16678129, 18006642, 9668119
- KLK3 (kallikrein related peptidase 3): CollecTRI, DoRothEA, DoRothEA-A, ExTRI, HTRI, HTRIdb, RegNetwork, SIGNOR, TRED, TRRUST; PMID 15708372
- LAMA1 (laminin subunit alpha 1): CollecTRI, DoRothEA, ExTRI, NTNU.Curated, TFactS, TRRUST; PMID 12519763, 15220343, 17141338
- LCAT (lecithin-cholesterol acyltransferase): CollecTRI, DoRothEA, DoRothEA-A, ExTRI, HTRI, HTRIdb, ORegAnno, RegNetwork, TRED, TRRUST; PMID 9610763
- LORICRIN (loricrin cornified envelope precursor protein): CollecTRI, DoRothEA, ExTRI, GEREDB, RegNetwork, TRED, TRRUST; PMID 12200429, 23341029
- LPL (lipoprotein lipase): CollecTRI, DoRothEA, ExTRI, GEREDB, NTNU.Curated, TRRUST; PMID 15755745, 18793716, 9788252
- LTC4S (leukotriene C4 synthase): CollecTRI, DoRothEA, DoRothEA-A, HTRI, HTRIdb, RegNetwork, TFactS, TRED, TRRD, TRRUST; PMID 10919991
- MAOB (monoamine oxidase B): CollecTRI, DoRothEA, DoRothEA-A, ExTRI, GEREDB, HTRI, HTRIdb, NTNU.Curated, SIGNOR, TRRUST; PMID 11259630, 11956220, 12855685, 15024015, 15279563
- MAT2A (methionine adenosyltransferase 2A): CollecTRI, DoRothEA, ExTRI, TRRUST; PMID 11124935, 11476892
- MICB (MHC class I polypeptide-related sequence B): CollecTRI, DoRothEA, ExTRI, TRRUST; PMID 23527639
- MMP2 (matrix metallopeptidase 2): CollecTRI, DoRothEA, DoRothEA-A, ExTRI, HTRI, HTRIdb, TRRUST; PMID 10506168, 15317818
- MSH6 (mutS homolog 6): ARACNe-GTEx, CollecTRI, DoRothEA, RegNetwork, TRED, TRRUST; PMID 14585961
- MUC2 (mucin 2, oligomeric mucus/gel-forming): CollecTRI, DoRothEA, ExTRI, NTNU.Curated, RegNetwork, TRED, TRRUST; PMID 11212251
- MUC4 (mucin 4, cell surface associated): CollecTRI, DoRothEA, GEREDB, TRRUST; PMID 11418607
- MUC5B (mucin 5B, oligomeric mucus/gel-forming): PAZAR; PMID 12077147
- MUC6 (mucin 6, oligomeric mucus/gel-forming (gene/pseudogene)): CollecTRI, DoRothEA, TRRUST; PMID 15979574
- MYCN (MYCN proto-oncogene, bHLH transcription factor): CollecTRI, DoRothEA, ExTRI, NTNU.Curated, RegNetwork, TRED, TRRUST; PMID 14567977, 14645238
- NFKB1 (nuclear factor kappa B subunit 1): CollecTRI, DoRothEA, TRRUST; PMID 20538607
- NKX2-1 (NK2 homeobox 1): CollecTRI, DoRothEA, DoRothEA-A, HTRI, HTRIdb, TRRUST; PMID 10684967
- NOS3 (nitric oxide synthase 3): CollecTRI, DoRothEA, DoRothEA-A, ExTRI, GEREDB, HTRI, HTRIdb, RegNetwork, TFactS, TRED, TRRD, TRRUST; PMID 12759366, 14555463, 15180995
- NOX4 (NADPH oxidase 4): CollecTRI, DoRothEA, DoRothEA-A, ExTRI, HTRI, HTRIdb, TRRUST; PMID 21235713
- NQO2 (N-ribosyldihydronicotinamide:quinone dehydrogenase 2): CollecTRI, DoRothEA, ExTRI, HTRI, HTRIdb; PMID 15451063
- OPRM1 (opioid receptor mu 1): CollecTRI, DoRothEA, DoRothEA-A, ExTRI, HTRI, HTRIdb, NTNU.Curated, RegNetwork, TRED, TRRUST; PMID 11675004, 15703380, 17130167
- PADI1 (peptidyl arginine deiminase 1): CollecTRI, DoRothEA, DoRothEA-A, ExTRI, GEREDB, HTRI, HTRIdb, NTNU.Curated, TRRUST; PMID 17851584
- PADI3 (peptidyl arginine deiminase 3): CollecTRI, DoRothEA, DoRothEA-A, ExTRI, HTRI, HTRIdb, TRRUST; PMID 16671893
- PADI4 (peptidyl arginine deiminase 4): CollecTRI, DoRothEA, HTRI, HTRIdb; PMID 17456793
- PCYT1A (phosphate cytidylyltransferase 1A, choline): CollecTRI, ExTRI, SIGNOR; PMID 10744779, 12584202
- PLAT (plasminogen activator, tissue type): CollecTRI, DoRothEA, DoRothEA-A, ExTRI, GEREDB, HTRI, HTRIdb, TRRUST; PMID 10452548, 21437359
- PLAUR (plasminogen activator, urokinase receptor): CollecTRI, DoRothEA, DoRothEA-A, ExTRI, GEREDB, HTRI, HTRIdb, NTNU.Curated, TRRUST; PMID 16261846, 17297470, 17317820, 20736951, 9988707
- RASSF1 (Ras association domain family member 1): CollecTRI, DoRothEA, GEREDB, TRRUST; PMID 19450668
- RECK (reversion inducing cysteine rich protein with kazal motifs): CollecTRI, DoRothEA, ExTRI, TRRUST; PMID 15093608, 16377629
- RELA (RELA proto-oncogene, NF-kB subunit): CollecTRI, DoRothEA, TRRUST; PMID 20538607
- RORA (RAR related orphan receptor A): CollecTRI, DoRothEA, RegNetwork, TRED, TRRUST; PMID 14742449
- RRAS (RAS related): CollecTRI, DoRothEA, HTRI, HTRIdb; PMID 19011236
- SCT (secretin): CollecTRI, DoRothEA, DoRothEA-A, ExTRI, HTRI, HTRIdb, TRRUST; PMID 15118068
- SCTR (secretin receptor): CollecTRI, DoRothEA, DoRothEA-A, HTRI, HTRIdb, TRRUST; PMID 14645499
- SFTPB (surfactant protein B): CollecTRI, DoRothEA, ExTRI, HTRI, HTRIdb, NTNU.Curated; PMID 10710519, 19096034, 9006959
- SLC19A3 (solute carrier family 19 member 3): CollecTRI, DoRothEA, JASPAR, SIGNOR, TRRUST; PMID 15217784
- SLC1A3 (solute carrier family 1 member 3): CollecTRI, DoRothEA, RegNetwork, TRED, TRRUST; PMID 14713304
- SLC6A3 (solute carrier family 6 member 3): CollecTRI, ExTRI, PAZAR; PMID 15816870
- SLC9A2 (solute carrier family 9 member A2): CollecTRI, DoRothEA, DoRothEA-A, ExTRI, HOCOMOCO, HTRI, HTRIdb, TRRUST; PMID 11287330, 17379926, 17561809
- SLC9A3 (solute carrier family 9 member A3): CollecTRI, DoRothEA, DoRothEA-A, ExTRI, HTRI, HTRIdb, RegNetwork, SIGNOR, TRED; PMID 12464626, 16464174, 16760259, 17344314, 17540780, 19064501, 19303862
- SOCS3 (suppressor of cytokine signaling 3): CollecTRI, DoRothEA, ExTRI, GEREDB, TRRUST; PMID 10570957, 15554904, 17636039, 22311708
- SOX18 (SRY-box transcription factor 18): CollecTRI, DoRothEA, ExTRI, NTNU.Curated, SIGNOR, TRRUST; PMID 18496767
- TCN2 (transcobalamin 2): CollecTRI, DoRothEA, DoRothEA-A, ExTRI, GEREDB, HTRI, HTRIdb, TRRUST; PMID 9632663, 9774437
- TERT (telomerase reverse transcriptase): CollecTRI, DoRothEA, ExTRI, HTRI, HTRIdb; PMID 11279234, 11342218, 12151407, 15951564, 16452190, 17548428, 19047367
- TFF1 (trefoil factor 1): CollecTRI, DoRothEA, DoRothEA-A, ExTRI, HTRI, HTRIdb, NTNU.Curated, TRRUST; PMID 15541729, 15987735, 18543253
- TFF2 (trefoil factor 2): CollecTRI, DoRothEA, ExTRI, TRRUST; PMID 23000412
- TGM4 (transglutaminase 4): CollecTRI, DoRothEA, RegNetwork, TRED, TRRUST; PMID 10580145
- TIMP1 (TIMP metallopeptidase inhibitor 1): CollecTRI, DoRothEA, DoRothEA-A, HTRI, HTRIdb, TRRUST; PMID 11830330
- TIMP2 (TIMP metallopeptidase inhibitor 2): CollecTRI, DoRothEA, RegNetwork, TRED, TRRUST; PMID 10764764
- TNF (tumor necrosis factor): CollecTRI, CytReg, DoRothEA, DoRothEA-A, ExTRI, HTRI, HTRIdb, RegNetwork, TRED; PMID 11390427, 11500175, 12759366, 14555463, 19109523
- TPMT (thiopurine S-methyltransferase): CollecTRI, DoRothEA, DoRothEA-A, HTRI, HTRIdb, TRRUST; PMID 20350137
- TRA (T cell receptor alpha locus): DoRothEA, TRRUST; PMID 1341900
- TYMP (thymidine phosphorylase): CollecTRI, DoRothEA, TRRUST; PMID 17805539
- UBC (ubiquitin C): CollecTRI, DoRothEA, DoRothEA-A, ExTRI, HTRI, HTRIdb, TRRUST; PMID 19733223
- UGT8 (UDP glycosyltransferase 8): CollecTRI, DoRothEA, HTRI, HTRIdb, PAZAR; PMID 15229398
- UTRN (utrophin): ARACNe-GTEx, CollecTRI, DoRothEA, ExTRI, GEREDB, RegNetwork, TRED, TRRUST; PMID 11237613
- VEGFA (vascular endothelial growth factor A): CollecTRI, DoRothEA, DoRothEA-A, ExTRI, HTRI, HTRIdb, NTNU.Curated, TRRUST; PMID 10816575, 12509426, 12644537, 14597566, 14647449, 14662796, 14744778, 15477724 and 2 more
- YY1 (YY1 transcription factor): CollecTRI, DoRothEA, TRRUST; PMID 22553354
